ent-kaur-16-en-19-al + reduced [NADPH--hemoprotein reductase] + O2 = ent-kaur-16-en-19-oate + oxidized [NADPH--hemoprotein reductase] + H2O + 2 H(+)
Rhea reaction RHEA:10928

Left side:
- ent-kaur-16-en-19-al: CHEBI:15418; formula C20H30O, charge 0; SMILES C=C1C[C@@]23CC[C@H]4[C@@](C)(CCC[C@@]4(C)C=O)[C@@H]2CC[C@H]1C3
- reduced [NADPH--hemoprotein reductase]: GENERIC:11964; reactive part FMNH2 (CHEBI:57618)
- O2 [dioxygen]: CHEBI:15379; formula O2, charge 0; SMILES O=O
Right side:
- ent-kaur-16-en-19-oate: CHEBI:57297; formula C20H29O2, charge -1; SMILES C=C1C[C@@]23CC[C@H]4[C@@](C)(CCC[C@@]4(C)C(=O)[O-])[C@@H]2CC[C@@H]1C3
- oxidized [NADPH--hemoprotein reductase]: GENERIC:11965; reactive part FMN (CHEBI:58210)
- H2O [water]: CHEBI:15377; formula H2O, charge 0; SMILES O
- 2 x H(+) [hydron]: CHEBI:15378; formula H, charge 1; SMILES [H+]
Reaction SMILES (left to right): [H]C(=O)[C@]1(C)CCC[C@]2(C)[C@]1([H])CC[C@]13CC(=C)[C@@H](CC[C@]12[H])C3.CC1=C(C)C=C2C(=C1)NC1=C(NC(=O)NC1=O)N2C[C@H](O)[C@H](O)[C@H](O)COP(=O)([O-])[O-].O=O>>[H][C@]12CC[C@]34CC(=C)[C@H](CC[C@@]3([H])[C@]1(C)CCC[C@@]2(C)C(=O)[O-])C4.CC1=C(C)C=C2C(=C1)/N=C1/C(=O)[N-]C(=O)N=C1N2C[C@H](O)[C@H](O)[C@H](O)COP(=O)([O-])[O-].[H]O[H].[H+].[H+]
Status: approved, chemically balanced.
Cross-references: MetaCyc RXN-7580; KEGG R06293
Comment: RHEA: 10928 part of RHEA:32323.

Enzymes curated in Swiss-Prot (6 proteins, 6 organisms):
- Arabidopsis thaliana (Mouse-ear cress): KO, Ent-kaurene oxidase, chloroplastic (Q93ZB2; physiological direction left-to-right; experimental; PMID:20698828, PMID:9952446)
- Gibberella fujikuroi (strain CBS 195.34 / IMI 58289 / NRRL A-6831) (Bakanae and foot rot disease fungus) (Fusarium fujikuroi): P450-4, Ent-kaurene oxidase P450-4 (S0E3D0; physiological direction left-to-right; experimental; PMID:11472927)
- Oryza sativa subsp. japonica (Rice): CYP701A6, Ent-kaurene oxidase 2 (Q5Z5R4; physiological direction left-to-right; experimental; PMID:22247270, PMID:22487175)
- Salvia miltiorrhiza (Chinese sage): KO, Ent-kaurene oxidase (A0A0G2RKY1; physiological direction left-to-right; experimental; PMID:26971881)
- Fusarium fujikuroi (Bakanae and foot rot disease fungus) (Gibberella fujikuroi): CYP503A1, Ent-kaurene oxidase (O94142; physiological direction left-to-right; by similarity)
- Gibberella intermedia (Bulb rot disease fungus) (Fusarium proliferatum): CYP503A1, Ent-kaurene oxidase (Q701P2; physiological direction left-to-right; by similarity)

Literature: PMID:9952446, PMID:22487175, PMID:2223832, PMID:1397591, PMID:22247270
